MNXR200134: reaction in the MetaNetX namespace

Reaction: Erinacine P + H2O2 = erinacine Q + O2
Mass and charge balanced.
Compounds:
- Erinacine P (MNXM1366531; chebi:168778), C27H40O8, charge 0, SMILES CC(=O)O[C@@H]1C[C@@H]2C3=C(C(C)C)CC[C@]3(C)CC[C@@]2(C)[C@@H](O[C@@H]2OC[C@@H](O)[C@H](O)[C@H]2O)C=C1C=O
- H2O2 (MNXM732620; chebi:16240), H2O2, charge 0, SMILES [H]OO[H]
- erinacine Q (MNXM1378771; chebi:194357), C27H42O8, charge 0, SMILES CC(=O)O[C@@H]1C[C@@H]2C3=C(C(C)C)CC[C@]3(C)CC[C@@]2(C)[C@@H](O[C@@H]2OC[C@@H](O)[C@H](O)[C@H]2O)C=C1CO
- O2 (MNXM735438; chebi:15379), O2, charge 0, SMILES O=O
EC numbers: 1.1.3

The same reaction in each source database:
- MetaCyc RXN-23576: erinacine Q + dioxygen => erinacine P + hydrogen peroxide
